# SLC29A3
Organism: Homo sapiens
Identifier: Q9BZD2
Protein name: Equilibrative nucleoside transporter 3

Regulation collected from pathway and interaction resources:
- AR (Androgen receptor) regulates transcription of SLC29A3 [HTRIdb; PMID 20610535]

Intercellular roles and location: cell surface, cell surface ligand, intracellular, plasma membrane, receptor, transmembrane, transporter